Emsy (MGI:MGI:1924203)
GO-CAM causal activity model. Organism: Mus musculus.

Annotated activities:
- Emsy has identical protein binding; input Cbx1 [physical interaction: PMID 15947784]
- Emsy has protein binding; input Emsy [physical interaction: PMID 15947784]